Ligand: SCH51866
Type: synthetic organic

Targets:
1. phosphodiesterase 1A [PDE1A] (inhibitor, inhibition, selective; pIC50 7.2; human; PMID 8961086)
2. phosphodiesterase 1B [PDE1B] (inhibitor, inhibition, selective; pIC50 7.2; human; PMID 8961086)
3. phosphodiesterase 1C [PDE1C] (inhibitor, inhibition, selective; pIC50 7.2; human; PMID 8961086)
4. phosphodiesterase 5A [PDE5A] (inhibitor, inhibition, selective; pIC50 7.2; human; PMID 8961086)
5. phosphodiesterase 7B [PDE7B] (inhibitor, inhibition, selective; pIC50 5.8; human; PMID 10814504)
6. phosphodiesterase 9A [PDE9A] (inhibitor, inhibition; pIC50 5.8; human; PMID 9624146)